RHEA:18625: galactose 1-dehydrogenase (NADP(+))

Enzyme classification: EC 1.1.1.120, galactose 1-dehydrogenase (NADP(+)); EC 1.1.1.359, aldose 1-dehydrogenase [NAD(P)(+)]; EC 1.1.1.360, glucose/galactose 1-dehydrogenase
Equation: D-galactose + NADP(+) = D-galactono-1,5-lactone + NADPH + H(+)
Left side:
- D-galactose [D-galactopyranose]: CHEBI:4139; formula C6H12O6, charge 0; SMILES OC[C@H]1OC(O)[C@H](O)[C@@H](O)[C@H]1O
- NADP(+) [NADP(3−)]: CHEBI:58349; formula C21H25N7O17P3, charge -3; SMILES NC(=O)c1ccc[n+]([C@@H]2O[C@H](COP(=O)([O-])OP(=O)([O-])OC[C@H]3O[C@@H](n4cnc5c(N)ncnc54)[C@H](OP(=O)([O-])[O-])[C@@H]3O)[C@@H](O)[C@H]2O)c1
Right side:
- D-galactono-1,5-lactone: CHEBI:15945; formula C6H10O6, charge 0; SMILES O=C1O[C@H](CO)[C@H](O)[C@H](O)[C@H]1O
- NADPH [NADPH(4−)]: CHEBI:57783; formula C21H26N7O17P3, charge -4; SMILES NC(=O)C1=CN([C@@H]2O[C@H](COP(=O)([O-])OP(=O)([O-])OC[C@H]3O[C@@H](n4cnc5c(N)ncnc54)[C@H](OP(=O)([O-])[O-])[C@@H]3O)[C@@H](O)[C@H]2O)C=CC1
- H(+) [hydron]: CHEBI:15378; formula H, charge 1; SMILES [H+]
Reaction SMILES (left to right): OC[C@H]1OC(O)[C@H](O)[C@@H](O)[C@H]1O.NC(=O)C1=CC=C[N+]([C@@H]2O[C@H](COP(=O)([O-])OP(=O)([O-])OC[C@H]3O[C@@H](N4C=NC5=C4N=CN=C5N)[C@H](OP(=O)([O-])[O-])[C@@H]3O)[C@@H](O)[C@H]2O)=C1>>O=C1O[C@H](CO)[C@H](O)[C@H](O)[C@H]1O.NC(=O)C1=CN([C@@H]2O[C@H](COP(=O)([O-])OP(=O)([O-])OC[C@H]3O[C@@H](N4C=NC5=C4N=CN=C5N)[C@H](OP(=O)([O-])[O-])[C@@H]3O)[C@@H](O)[C@H]2O)C=CC1.[H+]
Status: approved, chemically balanced.
Gene Ontology function: GO:0047910 galactose 1-dehydrogenase (NADP+) activity
Cross-references: MetaCyc GALACTOSE-1-DEHYDROGENASE-NADP%2b-RXN; KEGG R07132; MetaCyc RXN-14234
Specific form of: an aldopyranose + NADP(+) = aldono-1,5-lactone + NADPH + H(+) (RHEA:36587)

Enzymes curated in Swiss-Prot (16 proteins, 16 organisms):
- Azospirillum brasilense: araA, L-arabinose 1-dehydrogenase (NAD(P)(+)) (Q53TZ2; experimental; PMID:16326697)
- Canis lupus familiaris (Dog) (Canis familiaris): DHDH, Trans-1,2-dihydrobenzene-1,2-diol dehydrogenase (Q9TV68; experimental; PMID:11306093)
- Macaca fuscata fuscata (Japanese macaque): DHDH, Trans-1,2-dihydrobenzene-1,2-diol dehydrogenase (Q7JK39; experimental; PMID:11306093)
- Oryctolagus cuniculus (Rabbit): DHDH, Trans-1,2-dihydrobenzene-1,2-diol dehydrogenase (Q9TV70; experimental; PMID:11306093)
- Picrophilus torridus (strain ATCC 700027 / DSM 9790 / JCM 10055 / NBRC 100828 / KAW 2/3): gdh2, Glucose/galactose 1-dehydrogenase (Q6L047; experimental; PMID:15691337)
- Saccharolobus solfataricus (Sulfolobus solfataricus): gdh, Glucose 1-dehydrogenase (O93715; experimental; PMID:12824170, PMID:3827812)
- Sus scrofa (Pig): DHDH, Trans-1,2-dihydrobenzene-1,2-diol dehydrogenase (Q9TV69; experimental; PMID:11306093)
- Thermoplasma acidophilum (strain ATCC 25905 / DSM 1728 / JCM 9062 / NBRC 15155 / AMRC-C165): gdh, Glucose 1-dehydrogenase (P13203; experimental; PMID:2803257)
- Bos taurus (Bovine): DHDH, Trans-1,2-dihydrobenzene-1,2-diol dehydrogenase (Q148L6; by similarity)
- Danio rerio (Zebrafish) (Brachydanio rerio): dhdh, Trans-1,2-dihydrobenzene-1,2-diol dehydrogenase (Q642M9; by similarity)
- Homo sapiens (Human): DHDH, Trans-1,2-dihydrobenzene-1,2-diol dehydrogenase (Q9UQ10; by similarity)
- Macaca fascicularis (Crab-eating macaque) (Cynomolgus monkey): DHDH, Trans-1,2-dihydrobenzene-1,2-diol dehydrogenase (Q9TQS6; by similarity)
- Mus musculus (Mouse): Dhdh, Trans-1,2-dihydrobenzene-1,2-diol dehydrogenase (Q9DBB8; by similarity)
- Pongo abelii (Sumatran orangutan) (Pongo pygmaeus abelii): DHDH, Trans-1,2-dihydrobenzene-1,2-diol dehydrogenase (Q5R5J5; by similarity)
- Xenopus laevis (African clawed frog): dhdh, Trans-1,2-dihydrobenzene-1,2-diol dehydrogenase (Q6DKE0; by similarity)
- Xenopus tropicalis (Western clawed frog) (Silurana tropicalis): dhdh, Trans-1,2-dihydrobenzene-1,2-diol dehydrogenase (Q6DF30; by similarity)

Literature: PMID:5845849, PMID:5845848, PMID:5845847, PMID:4387016
